Caption: Overview of defence pathway structure in Arabidopsis thaliana. Schematic representation of the salicylic acid (left) and jasmonic acid (right) defence network stages in Arabidopsis thaliana. Triangle-ended black arrows represent activation of signaling and circle-ended red arrows represent inhibition of signaling. Left: Perception of Pathogen Associated Molecular Patterns (PAMPs) from infection with a biotrophic pathogen initiates the salicylic acid biosynthesis stage (blue-shaded box) composed of two short parallel pathways (ICS and PAL) resulting in the production of metabolically active salicylate (SA: green hexagon). A negative feedback loop regulates hormone biosynthesis, represented by the red circular arrow. Salicylate can be converted to various metabolically inactive forms (SAx: yellow hexagons) in the modification stage (orange-shaded box). Bioactive salicylate can bind to its receptors to activate NPR1 (green rectangle) and suppress NPR3 and NPR4 (red rectangle), relieving the repression of the signaling pathway. A signaling cascade begins in the early response stage (green-shaded box) and ends in the late response stage (purple-shaded box) resulting in the deployment of a defence response tailored to the perceived stressor. Right: Perception of Damage Associated Molecular Patterns (DAMPs) from insect attack initiates the jasmonic acid biosynthesis stage (blue-shaded box), composed of a long pathway resulting in the production of metabolically active jasmonic acid-isoleucine (JAi: pink hexagon). A positive feedback loop regulates hormone biosynthesis, represented by the black circular arrow. Jasmonic acid can be converted to various metabolically inactive forms (JAx: yellow hexagons) in the modification stage (orange-shaded box). Bioactive jasmonate isoleucine can bind to its receptor (green rectangle), relieving the repression of the signaling pathway. A signaling cascade begins in the early response stage (green-shaded box) and ends in the late response stage (purple-shaded box), resulting in the deployment of the jasmonic acid-mediated defence response best suited to countering the perceived stressor while simultaneously suppressing the other defence response (necrotroph versus herbivore).
Paper: Comparison of the pathway structures influencing the temporal response of salicylate and jasmonate defence hormones in Arabidopsis thaliana. Erin A. Stroud, et al. Front Plant Sci. 2022;13:952301. PMC9504473, F4
Pathway figure: Comparison of the pathway structures influencing the temporal response of salicylate and jasmonate defence hormones in Arabidopsis thaliana
